MNXR103992: Residual atoms of reaction DMBZIDSYN exchange

Reaction: Residual-atoms-of-reaction-DMBZIDSYN [side 1] = Residual-atoms-of-reaction-DMBZIDSYN [side 2]
Mass and charge balanced. Transport between compartments.

The same reaction in each source database:
- BiGG EX_remnant1_e (Residual atoms of reaction DMBZIDSYN exchange): Residual-atoms-of-reaction-DMBZIDSYN [model boundary] = Residual-atoms-of-reaction-DMBZIDSYN [extracellular]
- BiGG REMNANT1tex (Residual atoms of reaction DMBZIDSYN transport via diffusion extracellular to periplasm): Residual-atoms-of-reaction-DMBZIDSYN [periplasm] = Residual-atoms-of-reaction-DMBZIDSYN [extracellular]
- BiGG REMNANT1tpp (Residual atoms of reaction DMBZIDSYN facilitated transport periplasm): Residual-atoms-of-reaction-DMBZIDSYN [cytosol] = Residual-atoms-of-reaction-DMBZIDSYN [periplasm]
